Tyrosine-protein kinase ZAP-70 (ZAP70, UniProt P43403)

Organism: Homo sapiens
EC: 2.7.10.2

Regulation
[T cell receptor:T-cell surface glycoprotein CD3] activates (+) Tyrosine-protein kinase ZAP-70
Tyrosine-protein kinase ZAP-70 activates (+) Proto-oncogene vav
Tyrosine-protein kinase ZAP-70 activates (+) Linker for activation of T-cells family member 1
Tyrosine-protein kinase ZAP-70 activates (+) Linker for activation of T-cells family member 1 with Phosphate

Function
Plays a role in T-cell development and lymphocyte activation. Essential for TCR-mediated IL-2 production. Isoform 1 induces TCR-mediated signal transduction, isoform 2 does not